Caption: Notch signaling pathway. Ligand from the presenting cell binds to the notch receptor on the receiving cell. Notch extracellular truncated (NEXT) domain is cleaved by ADAM metalloprotease and γ-secretase yielding the notch intracellular domain (NICD). NICD is translocated to the nucleus where it complexes with transcription factor CSL 9 CBF1/suppressor of hairless/Lag 1 and transcriptional coactivator of the mastermind-like proteins (MAML). The complex can then activate target gene transcription. Diallyl trisulfide (DATS) treatment increases expression of tumor suppressor microRNAs: miR-143 and miR-145. MicroRNAs bind to Notch1 mRNA and results in mRNA degradation with no translation of Notch1 protein. Curcumin downregulates transcription and translation Notch1 and downstream genes Hes-1, Hey-1, and Hey-2 of the nucleus
Paper: Natural compounds targeting major cell signaling pathways: a novel paradigm for osteosarcoma therapy. Pablo Angulo, et al. J Hematol Oncol. 2017;10:10. PMC5219787, F2
Pathway figure: Notch signaling pathway
